# SDH3, succinate dehydrogenase cytochrome b subunit SDH3 (Saccharomyces cerevisiae S288c)

Lipid-related gene in the LIPID MAPS Proteome Database (LMP007018). Gene ID 853716. UniProt P33421.

Synonyms: CYB3; YKL4
Cofactor: Name=heme; Xref=ChEBI:CHEBI:30413; Note=The heme is bound between the two transmembrane subunits.;
Function: Membrane-anchoring mono-heme cytochrome b subunit of succinate dehydrogenase (SDH) that is involved in system II of the mitochondrial electron transport chain and is responsible for transferring electrons from succinate to ubiquinone (coenzyme Q). SDH3 and SDH4 form the membrane dimer that anchors the catalytic dimer formed by SDH1 and SDH2 to the matrix surface of the mitochondrial inner membrane. Electrons originating from the catalytic dimer enter the membrane dimer for ubiquinone reduction.
Pathway: Carbohydrate metabolism; tricarboxylic acid cycle.
Similarity: Belongs to the cytochrome b560 family
Similarity: Belongs to the cytochrome b560 family. {ECO:0000305}.
Subcellular Location: Mitochondrion inner membrane; Multi-pass membrane protein.
Subunit: Forms part of complex II containing four subunits: a flavoprotein (FP), an iron-sulfur protein (IP) and a cytochrome b composed of two integral membrane proteins.
KEGG pathways: Biosynthesis of secondary metabolites; Carbon metabolism; Citrate cycle, second carbon oxidation, 2-oxoglutarate => oxaloacetate; Citrate cycle (TCA cycle); Citrate cycle (TCA cycle, Krebs cycle); Metabolic pathways; Oxidative phosphorylation; Succinate dehydrogenase (ubiquinone)
BioCyc pathways: aerobic respiration (cytochrome c); aerobic respiration (cytochrome c) (yeast); aerobic respiration (linear view); Y-YEASTTCA cycle, aerobic respiration; cycle II (plants and fungi)
Reactome pathways: Citric acid cycle (TCA cycle); Metabolism; Pyruvate metabolism and Citric Acid (TCA) cycle; Respiratory electron transport; Respiratory electron transport, ATP synthesis by chemiosmotic coupling, and heat production by uncoupling proteins.; The citric acid (TCA) cycle and respiratory electron transport
GO function: electron carrier activity (IEA); metal ion binding (IEA); quinone binding (IEA); succinate dehydrogenase activity (IEA)
GO process: cellular respiration (IMP); mitochondrial electron transport, succinate to ubiquinone (TAS); protein import into mitochondrial inner membrane (IMP); tricarboxylic acid cycle (TAS)
GO component: integral component of membrane (IEA); mitochondrial inner membrane protein insertion complex (IDA); mitochondrial respiratory chain complex II (IDA)
Domains: Succ_DH_Fumarate_Rdtase_TM-su; Succ_DH_cyt_bsu_CS